Signaling pathways associated with CLRs on dendritic cells
Targeting C-Type Lectin Receptors for Cancer Immunity. Huimin Yan, et al. Front Immunol. 2015;6:408. PMC4547497, F2

Signaling pathways associated with CLRs on dendritic cells. CLRs are dominantly expressed on myeloid cells such as dendritic cells and macrophages. MR, MGL, DC-SIGN, Mincle, Dectin-1, Dectin-2, MICL are expressed on cDCs, and BDCA-2 is expressed on pDCs, whereas DCIR is expressed on both cDCs and pDCs. Syk kinase/CARD9 pathway is activated by some CLRs signaling and mediates cell activation. ITAM-containing FcR are associated with Mincle, dectin-2, dectin-3 (MCL), and BDCA-2. Dectin-1 and DC-SIGN contain ITAM-like motifs whereas MICL and DCIR contain ITIM motifs in their cytoplasmic tails.

Automatic matches of the figure's words to Homo sapiens gene names (unchecked): PDC, SYK, BCL10, MALT1, CARD9
